Melatonin-MTNR1A
Signalling relations curated in SPIKE. Organism: Homo sapiens.
Complex between melatonin receptor and melatonin

- Complex with members: melatonin, MTNR1A
- Downstream: Melatonin-MTNR1A activates (+) MAPK3 [Luchetti 2009, PMID 18930812]
- Downstream: Melatonin-MTNR1A activates (+) MAPK1 [Luchetti 2009, PMID 18930812]